Regulated entity: LRRK2
Type: protein
Organism: Homo sapiens
Identifier: Q5S007
Protein name: Leucine-rich repeat serine/threonine-protein kinase 2

Curated causal relations that act on it:
1. ARFGAP1 (ADP-ribosylation factor GTPase-activating protein 1) up-regulates LRRK2 by binding.
  Evidence (PMID 22363216; Homo sapiens, neuron, brain; The effect has been demonstrated using Q8N6T3-2): The gtp hydrolysis activity of lrrk2 is markedly enhanced by arfgap1 supporting a role for arfgap1 as a gtpase-activating protein for lrrk2.Lrrk2 and arfgap1 interact in vitro in mammalian cells and in vivo in brain, and co-localize in the cytoplasm and at golgi membranes
2. ARHGEF7 (Rho guanine nucleotide exchange factor 7) up-regulates LRRK2 by binding.
  Evidence (PMID 21048939; Homo sapiens): Arhgef7 is interacting with lrrk2 in vitro and in vivo. Gtpase activity of full-length lrrk2 increases in the presence of recombinant arhgef7. Arhgef7 might act as a guanine nucleotide exchange factor for lrrk2
3. LRRK2 (Leucine-rich repeat serine/threonine-protein kinase 2) up-regulates LRRK2 by phosphorylation at Thr2031 (CCRMGIKtSEGTPGF), Thr1969 (DKASLTRtLQHRIAL), Thr2035 (GIKTSEGtPGFRAPE), Ser2032 (CRMGIKTsEGTPGFR), Thr1967 (QQDKASLtRTLQHRI).
  Evidence (PMID 20595391; Homo sapiens, neuron): Three putative autophosphorylation sites (thr-2031, ser-2032, and thr-2035) have been identified within the activation segment of the lrrk2 kinase domain based on sequence homology to mixed-lineage kinases. Phosphorylation at one or more of these sites is critical for the kinase activity of lrrk2.
  Evidence (PMID 19824698; Homo sapiens, neuron): We identified ser1403, thr1404, thr1410, thr1491 located within the roc domain, as well as thr1967 and thr1969 in the kinase domain, as the autophosphorylation sites. Substitution of thr1967, an autophosphorylation site located within the kinase domain, to ala caused a significant decrease in the kinase activity
  Evidence (PMID 19824698; Homo sapiens, neuron): We identified ser1403, thr1404, thr1410, thr1491 located within the roc domain, as well as thr1967 and thr1969 in the kinase domain, as the autophosphorylation sites. substitution of thr1969 located in close proximity to thr1967 had little effect on its kinase activity
4. LRRK2 (Leucine-rich repeat serine/threonine-protein kinase 2) down-regulates LRRK2 by phosphorylation at Thr1491 (DYHFVNAtEESDALA).
  Evidence (PMID 19824698; Homo sapiens, neuron): We identified ser1403, thr1404, thr1410, thr1491 located within the roc domain, as well as thr1967 and thr1969 in the kinase domain, as the autophosphorylation sites. eduction in the gtp-bound form of lrrk2 caused by t1491d mutation might have lowered the kinase activity, implicating the autophosphorylation of the roc domain in a negative feedback regulation of the kinase activity of lrrk2.
5. PRKACA (cAMP-dependent protein kinase catalytic subunit alpha) down-regulates the activity of LRRK2 by phosphorylation at Ser1444 (NIKARASsSPVILVG).
  Evidence (PMID 24351927; in vitro): Furthermore, our work establishes S1444 as a PKA-regulated 14-3-3 docking site .Strikingly, 14-3-3 binding to phospho-S1444 decreased LRRK2 kinase activity in vitro.
6. MID2 (E3 ubiquitin-protein ligase MID2) destabilizes LRRK2 by ubiquitination.
  Evidence (PMID 35266954; Homo sapiens): The E3 ligase TRIM1 ubiquitinates LRRK2 and controls its localization, degradation, and toxicity.
7. STUB1 (E3 ubiquitin-protein ligase CHIP) destabilizes LRRK2 by ubiquitination.
  Evidence (PMID 19536328; Homo sapiens): CHIP can ubiquitinate LRRK2. These results indicate that both the chaperone interaction and the ubiquitin ligase activity of CHIP are required for CHIP mediated degradation of LRRK2 protein.
8. LRRK2 (Leucine-rich repeat serine/threonine-protein kinase 2) acts, with unknown effect, on LRRK2 by phosphorylation at Ser1403 (AGREEFYsTHPHFMT), Thr1404 (GREEFYStHPHFMTQ), Thr1410 (STHPHFMtQRALYLA).
  Evidence (PMID 19824698; Homo sapiens, neuron): We identified ser1403, thr1404, thr1410, thr1491 located within the roc domain, as well as thr1967 and thr1969 in the kinase domain, as the autophosphorylation sites.